MNXR200272: reaction in the MetaNetX namespace

Reaction: pre-corallopyronin A + holo [CorL polyketide synthase] = [CorL polyketide synthase] intermediate X
Mass and charge balanced.
Compounds:
- pre-corallopyronin A (MNXM1560006; metacycM:CPD-26311), C30H41NO6, charge 0, SMILES C/C=C/C/C=C(\C)CCC/C(C)=C/C=C(\C)C(=O)C1=C(O)C=C([C@H](C)CC/C=C/NC(=O)OC)OC1=O
- holo [CorL polyketide synthase] (MNXM1562824; metacycM:CorL-PKS), C14H25N3O8PS*2, charge -1, SMILES [*]N[C@@H](COP(=O)([O-])OCC(C)(C)[C@@H](O)C(=O)NCCC(=O)NCCS)C([*])=O
- [CorL polyketide synthase] intermediate X (MNXM1562823; metacycM:CorL-Intermediate-X), C44H66N4O14PS*2, charge -1, SMILES [*]N[C@@H](COP(=O)([O-])OCC(C)(C)[C@@H](O)C(=O)NCCC(=O)NCCSC(=O)C(C(=O)CC(=O)C(C)CC/C=C/NC(=O)OC)C(=O)/C(C)=C/C=C(\C)CCC/C(C)=C/C/C=C/C)C([*])=O

The same reaction in each source database:
- MetaCyc RXN-23766: [CorL polyketide synthase] intermediate X => pre-corallopyronin A + holo [CorL polyketide synthase]
